mannitol 2-dehydrogenase
Rhea reaction RHEA:12084

Enzyme classification: EC 1.1.1.67, mannitol 2-dehydrogenase
Equation: D-mannitol + NAD(+) = D-fructose + NADH + H(+)
Left side:
- D-mannitol: CHEBI:16899; formula C6H14O6, charge 0; SMILES OC[C@@H](O)[C@@H](O)[C@H](O)[C@H](O)CO
- NAD(+) [NAD(1−)]: CHEBI:57540; formula C21H26N7O14P2, charge -1; SMILES NC(=O)c1ccc[n+]([C@@H]2O[C@H](COP(=O)([O-])OP(=O)([O-])OC[C@H]3O[C@@H](n4cnc5c(N)ncnc54)[C@H](O)[C@@H]3O)[C@@H](O)[C@H]2O)c1
Right side:
- D-fructose [D-fructofuranose]: CHEBI:37721; formula C6H12O6, charge 0; SMILES OC[C@H]1OC(O)(CO)[C@@H](O)[C@@H]1O
- NADH [NADH(2−)]: CHEBI:57945; formula C21H27N7O14P2, charge -2; SMILES NC(=O)C1=CN([C@@H]2O[C@H](COP(=O)([O-])OP(=O)([O-])OC[C@H]3O[C@@H](n4cnc5c(N)ncnc54)[C@H](O)[C@@H]3O)[C@@H](O)[C@H]2O)C=CC1
- H(+) [hydron]: CHEBI:15378; formula H, charge 1; SMILES [H+]
Reaction SMILES (left to right): OC[C@@H](O)[C@@H](O)[C@H](O)[C@H](O)CO.NC(=O)C1=CC=C[N+]([C@@H]2O[C@H](COP(=O)([O-])OP(=O)([O-])OC[C@H]3O[C@@H](N4C=NC5=C4N=CN=C5N)[C@H](O)[C@@H]3O)[C@@H](O)[C@H]2O)=C1>>OC[C@H]1OC(O)(CO)[C@@H](O)[C@@H]1O.NC(=O)C1=CN([C@@H]2O[C@H](COP(=O)([O-])OP(=O)([O-])OC[C@H]3O[C@@H](N4C=NC5=C4N=CN=C5N)[C@H](O)[C@@H]3O)[C@@H](O)[C@H]2O)C=CC1.[H+]
Status: approved, chemically balanced.
Gene Ontology function: GO:0050086 mannitol 2-dehydrogenase activity
Cross-references: MetaCyc MANNITOL-2-DEHYDROGENASE-RXN; KEGG R00868

Enzymes curated in Swiss-Prot (14 proteins, 13 organisms):
- Aspergillus fumigatus (strain ATCC MYA-4609 / CBS 101355 / FGSC A1100 / Af293) (Neosartorya fumigata): AFUA_4G14450, Mannitol 2-dehydrogenase (Q4WQY4; experimental; PMID:18983992)
- Saccharomyces cerevisiae (strain ATCC 204508 / S288c) (Baker's yeast): DSF1, Mannitol dehydrogenase DSF1 (P0CX08; experimental; PMID:26996892); MAN2, Mannitol dehydrogenase 2 (P0CX09; experimental; PMID:26996892)
- Aspergillus clavatus (strain ATCC 1007 / CBS 513.65 / DSM 816 / NCTC 3887 / NRRL 1 / QM 1276 / 107): ACLA_078730, Mannitol 2-dehydrogenase (A1CLZ5)
- Aspergillus fischeri (strain ATCC 1020 / DSM 3700 / CBS 544.65 / FGSC A1164 / JCM 1740 / NRRL 181 / WB 181) (Neosartorya fischeri): NFIA_101920, Mannitol 2-dehydrogenase (A1CVQ6)
- Aspergillus fumigatus (strain CBS 144.89 / FGSC A1163 / CEA10) (Neosartorya fumigata): AFUB_071700, Mannitol 2-dehydrogenase (B0Y581)
- Aspergillus nidulans (strain FGSC A4 / ATCC 38163 / CBS 112.46 / NRRL 194 / M139) (Emericella nidulans): AN2815, Mannitol 2-dehydrogenase (Q5B9G5)
- Aspergillus niger (strain ATCC MYA-4892 / CBS 513.88 / FGSC A1513): An03g02430, Mannitol 2-dehydrogenase (A2QGA1)
- Aspergillus oryzae (strain ATCC 42149 / RIB 40) (Yellow koji mold): AO090011000230, Mannitol 2-dehydrogenase (Q2U100)
- Aspergillus terreus (strain NIH 2624 / FGSC A1156): ATEG_01190, Mannitol 2-dehydrogenase (Q0CYP4)
- Cereibacter sphaeroides (Rhodobacter sphaeroides): mtlK, Mannitol 2-dehydrogenase (P33216)
- Parastagonospora nodorum (strain SN15 / ATCC MYA-4574 / FGSC 10173) (Glume blotch fungus) (Phaeosphaeria nodorum): SNOG_09898, Mannitol 2-dehydrogenase (Q0UEB6)
- Pyrenophora tritici-repentis (strain Pt-1C-BFP) (Wheat tan spot fungus) (Drechslera tritici-repentis): PTRG_03680, Mannitol 2-dehydrogenase (B2W2N2)
- Pyricularia oryzae (strain 70-15 / ATCC MYA-4617 / FGSC 8958) (Rice blast fungus) (Magnaporthe oryzae): MGCH7_ch7g1113, Mannitol 2-dehydrogenase (A4QQN1)

Literature: PMID:19857201, PMID:21299839
